Possible Homo sapiens genes, matched automatically to the figure's text: DKK1, LEF1, VMP1, LINC01278, ZFPM2, NR4A2, RHOC, HAS2

Caption: Potential mechanism and regulatory axis of PTHR1 in osteosarcoma. (A) Related to TGF‐b1 and connective tissue growth factor; (B) Wnt signal pathway and RANKL regulation; (C) potential downstream genes (ZFPM2, LEF1, NR4A2, HAS2 and RHOC); (D) potential downstream genes (DKK1, LEF1, Agt‐CCR3 and Agt‐CCL9); (E) MMP‐2/9 regulation; (F) VMP1 regulation; (G) regulated by LINC01278/ miR‐133a‐3p; and (H) potential regulatory axis (miR‐124‐3p‐AR‐Tgfb1i1, miR‐27a‐3p‐PPARG‐Abca1 and miR‐103/590‐3p‐AXIN2). RANKL, TNF superfamily member 11; ZFPM2, zinc finger protein, FOG family member 2; LEF1, lymphoid enhancer–binding factor 1; NR4A2, nuclear receptor subfamily 4 group A member 2; HAS2, hyaluronan synthase 2; RHOC, ras homolog family member C; DKK1, dickkopf WNT signalling pathway inhibitor 1; MMP‐2/9, matrix metallopeptidase 2/9; and VMP1, vacuole membrane protein 1
Paper: PTHR1 in osteosarcoma: Specific molecular mechanisms and comprehensive functional perspective. Chaonan Sun, et al. J Cell Mol Med. 2021 Apr;25(7):3175-3181. PMC8034476, F2
Pathway figure: Mechanism and regulatory axis of PTHR1 in osteosarcoma
